MNXR185171: reaction in the MetaNetX namespace

Reaction: 2 H(+) + 2 Reduced-ferredoxins + O2 + 1-(9Z-octadecenoyl)-2-hexadecanoyl-3-beta-D-galactosyl-sn-glycerol = 2 Oxidized-ferredoxins + 1-(9Z,12Z-octadecadienoyl)-2-hexadecanoyl-3-beta-D-galactosyl-sn-glycerol + 2 H2O
Mass and charge balanced.
Compounds:
- H(+) (MNXM1; mnx:PROTON), H, charge 1, SMILES [H+]
- Reduced-ferredoxins (MNXM681091; seedM:cpd28082), Fe2S2*8, charge 5, SMILES [*][*][Fe+2]1([*][*])S[Fe+3]([*][*])([*][*])S1
- O2 (MNXM735438; chebi:15379), O2, charge 0, SMILES O=O
- 1-(9Z-octadecenoyl)-2-hexadecanoyl-3-beta-D-galactosyl-sn-glycerol (MNXM9557; chebi:90507), C43H80O10, charge 0, SMILES CCCCCCCC/C=C\CCCCCCCC(=O)OC[C@H](CO[C@@H]1O[C@H](CO)[C@H](O)[C@H](O)[C@H]1O)OC(=O)CCCCCCCCCCCCCCC
- Oxidized-ferredoxins (MNXM588581; seedM:cpd27757), Fe2S2*8, charge 6, SMILES [*][*][Fe+3]1([*][*])S[Fe+3]([*][*])([*][*])S1
- 1-(9Z,12Z-octadecadienoyl)-2-hexadecanoyl-3-beta-D-galactosyl-sn-glycerol (MNXM7974; slm:000500531), C43H78O10, charge 0, SMILES CCCCC/C=C\C/C=C\CCCCCCCC(=O)OC[C@H](CO[C@@H]1O[C@H](CO)[C@H](O)[C@H](O)[C@H]1O)OC(=O)CCCCCCCCCCCCCCC
- H2O (WATER; mnx:WATER), H2O, charge 0, SMILES [H]O[H]

The same reaction in each source database:
- ModelSEED rxn43467: O2 + 2 H+ + 1-(9Z-octadecenoyl)-2-hexadecanoyl-3-O-beta-D-galactosyl-sn-glycerol + 2 Reduced-ferredoxins = 2 H2O + 1-(9Z,12Z-octadecadienoyl)-2-hexadecanoyl-3-O-beta-D-galactosyl-sn-glycerol + 2 Oxidized-ferredoxins
